Dickkopf-1 is a key regulator of myeloma bone disease: opportunities and challenges for therapeutic intervention
Dickkopf-1 is a key regulator of myeloma bone disease: opportunities and challenges for therapeutic intervention. Fuling Zhou, et al. Blood Rev. ;27(6):261-267. PMC4133945, F2

PCM cells inhibit osteoblasts differentiation by deregulating the WNT signaling pathway via the secretion of inhibitory cytokines DKK1. DKK1 appears to actively participate in the regulation of MBD by inhibiting osteoblasts and activating osteoclasts, which are potentially involved in myeloma-induced inhibition of osteoblast formation and differentiation.

Candidate Homo sapiens genes, from OCR of the figure and alias matching: TNFSF11, BTF3P11, TNFRSF11B, TNFRSF11A, DKK1, IL6, IL3, IL7, LINC02605, TNF
